# C1z-C1z:C4a+*-*+O2x:C1y+C1y+C1y-C1y+C1y+C1y; O1a-O2x:*-C1z:C1y-C1y
KEGG reaction class RC03244 (atom-type changes at the reaction centre, the different atoms and the matched atoms)

Substrate-product pairs
* Terpendole B / Terpendole G

Reactions
* Terpendole G <=> Terpendole B (R10406)
